Reaction catalysed:
- (S)-2,3-epoxysqualene = isomultiflorenol
Rhea reactions: (S)-2,3-epoxysqualene = isomultiflorenol (RHEA:30451)

Swiss-Prot proteins (1 in 1 organisms):
- Luffa aegyptiaca (Sponge gourd) (Luffa cylindrica): IMS1 (Q948R6)

This is EC 5.4.99.36, isomultiflorenol synthase.
Class: Isomerases (EC 5.-.-.-) > Intramolecular transferases (EC 5.4.-.-) > Transferring other groups (EC 5.4.99.-)
